RHEA:50292: all-trans-retinol 3,4-desaturase

Enzyme classification: EC 1.14.19.53, all-trans-retinol 3,4-desaturase
Equation: all-trans-retinol + 2 reduced [adrenodoxin] + O2 + 2 H(+) = all-trans-3,4-didehydroretinol + 2 oxidized [adrenodoxin] + 2 H2O
Left side:
- all-trans-retinol: CHEBI:17336; formula C20H30O, charge 0; SMILES CC1=C(/C=C/C(C)=C/C=C/C(C)=C/CO)C(C)(C)CCC1
- O2 [dioxygen]: CHEBI:15379; formula O2, charge 0; SMILES O=O
- 2 x reduced [adrenodoxin]: GENERIC:9998; reactive part [2Fe-2S](1+) (CHEBI:33738)
- 2 x H(+) [hydron]: CHEBI:15378; formula H, charge 1; SMILES [H+]
Right side:
- all-trans-3,4-didehydroretinol: CHEBI:132246; formula C20H28O, charge 0; SMILES CC1=C(/C=C/C(C)=C/C=C/C(C)=C/CO)C(C)(C)CC=C1
- 2 x oxidized [adrenodoxin]: GENERIC:9999; reactive part [2Fe-2S](2+) (CHEBI:33737)
- 2 x H2O [water]: CHEBI:15377; formula H2O, charge 0; SMILES O
Reaction SMILES (left to right): CC1=C(/C=C/C(C)=C/C=C/C(C)=C/CO)C(C)(C)CCC1.S1[Fe]S[Fe+]1.S1[Fe]S[Fe+]1.O=O.[H+].[H+]>>CC1=C(/C=C/C(C)=C/C=C/C(C)=C/CO)C(C)(C)CC=C1.S1[Fe+]S[Fe+]1.S1[Fe+]S[Fe+]1.[H]O[H].[H]O[H]
Status: approved, chemically balanced.
Gene Ontology function: GO:0061896 all-trans retinol 3,4-desaturase activity
Cross-references: MetaCyc RXN-18778

Enzymes curated in Swiss-Prot (3 proteins, 3 organisms):
- Danio rerio (Zebrafish) (Brachydanio rerio): cyp27c1, Cytochrome P450 27C1 (A8WGA0; experimental; PMID:26549260)
- Homo sapiens (Human): CYP27C1, Cytochrome P450 27C1 (Q4G0S4; physiological direction left-to-right; experimental; PMID:27059013, PMID:28701464)
- Aquarana catesbeiana (American bullfrog) (Rana catesbeiana): cyp27c1, Cytochrome P450 27C1 (P0DOX0; by similarity)

Literature: PMID:26549260, PMID:27059013, PMID:28701464
